One subsystem of ic_1306, a genome-scale metabolic model of Escherichia coli CFT073: 10 reactions and 13 genes.

- L-Alanine <-> D-Alanine in the cytosol. Alanine racemase (EC 5.1.1.1), encoded by C_RS07665 or C_RS23815.
- D-Alanine + FAD + H2O -> FADH2 + Ammonium + Pyruvate in the cytosol. D-Amino acid dehydrogenase (EC 1.4.99.1), encoded by C_RS07660.
- 2-Oxoglutarate + L-Alanine <-> L-Glutamate + Pyruvate in the cytosol. L-alanine transaminase (EC 2.6.1.2), encoded by C_RS13435 or C_RS13830.
- 2-Oxoglutarate + L-Aspartate <-> L-Glutamate + Oxaloacetate in the cytosol. Aspartate transaminase (EC 2.6.1.1), encoded by C_RS05035.
- L-Asparagine + H2O -> L-Aspartate + Ammonium in the periplasm. L-asparaginase (EC 3.5.1.38, 3.5.5.4, 3.5.1.1), encoded by C_RS16825.
- 3-Methyl-2-oxobutanoate + L-Alanine -> Pyruvate + L-Valine in the cytosol. Valine-pyruvate aminotransferase (EC 2.6.1.66), encoded by C_RS20755.
- L-Asparagine + H2O -> L-Aspartate + Ammonium in the cytosol. L-asparaginase (EC 3.5.1.38, 3.5.5.4, 3.5.1.1), encoded by C_RS10270 or C_RS04315.
- L-Aspartate + ATP + L-Glutamine + H2O -> AMP + L-Asparagine + L-Glutamate + H+ + Diphosphate in the cytosol. Asparagine synthase (glutamine-hydrolysing) (EC 6.3.5.4), encoded by asnB.
- L-Aspartate + ATP + Ammonium -> AMP + L-Asparagine + H+ + Diphosphate in the cytosol. Asparagine synthetase (EC 6.3.1.1, 6.3.5.4), encoded by C_RS22020.
- L-Aspartate -> Fumarate + Ammonium in the cytosol. L-aspartase (EC 4.3.1.1), encoded by C_RS24675.

Subsystem: Alanine and Aspartate Metabolism